B3GNTL1 (Homo sapiens): relations recorded in Recon X
These relations were computed from reaction records, so a cited paper may support only one of the underlying steps.

B3GNTL1 catalyses a step that follows the step catalysed by B4GALT1 [PMID 1903938, 3094506, 3144273, 9405390, 9405606, 9435216 and 6 more]; B4GALT5 [PMID 1903938, 3094506, 3144273, 9405390, 9405606, 9435216 and 6 more]; SLC35D2 [PMID 9405606, 9417100, 10393322, 10747980, 11042166, 11283017 and 9 more]; ST3GAL1 [PMID 7901202, 8027041, 8288606, 8920913, 9405606, 10504389 and 6 more]; ST3GAL2 [PMID 7901202, 8027041, 8288606, 8920913, 9405606, 10504389 and 6 more].
B3GNTL1 catalyses a step that precedes the step catalysed by B4GALT1 [PMID 1903938, 3094506, 3144273, 9405390, 9405606, 9435216 and 6 more]; B4GALT5 [PMID 1903938, 3094506, 3144273, 9405390, 9405606, 9435216 and 6 more]; CHST2 [PMID 9405606, 9722682, 10330415, 10491328, 10747980, 10913333 and 8 more]; CHST4 [PMID 9405606, 9722682, 10330415, 10491328, 10747980, 10913333 and 8 more]; CHST6 [PMID 9405606, 9722682, 10330415, 10491328, 10747980, 10913333 and 8 more]; ENTPD4 [PMID 9405606, 9556635, 10393803, 10747980, 10858452, 11042166 and 4 more].
B3GNTL1 controls consumption of UDP-N-acetyl-alpha-D-glucosamine(2-) [PMID 9405606, 9417100, 10747980, 11042166, 11283017, 11821425 and 6 more].
B3GNTL1 controls production of UDP(3-) [PMID 9405606, 9417100, 10747980, 11042166, 11283017, 11821425 and 6 more].